Pathway figure: Schematic model for a feedback loop between EC-Evs carrying miR-376c and the NSCLC cells
Paper: Loading MicroRNA-376c in Extracellular Vesicles Inhibits Properties of Non-Small Cell Lung Cancer Cells by Targeting YTHDF1. Jianying Zhou, et al. Technol Cancer Res Treat. 2020;19:1533033820977525. PMC7724269, F10

Caption: A schematic model for a feedback loop between EC-Evs carrying miR-376c and the NSCLC cells. EC-Evs could deliver miR-376c to NSCLC cells to downregulate YTHDF1 expression, thus repressing cell proliferation, migration and invasion, while promoting apoptosis through blocking the Wnt/β-catenin pathway.
